MNXR168105: reaction in the MetaNetX namespace

Reaction: NADH (MNXM10) + H(+) (MNXM1) + 3beta-hydroxy-7-oxo-5beta-cholan-24-oate (MNXM24508) = 3beta,7beta-dihydroxy-5beta-cholan-24-oate (MNXM58387) + NAD(+) (MNXM8)
Mass and charge balanced.
Compounds:
- NADH (MNXM10; chebi:57945), C21H27N7O14P2, charge -2, SMILES NC(=O)C1=CN([C@@H]2O[C@H](COP(=O)([O-])OP(=O)([O-])OC[C@H]3O[C@@H](N4C=NC5=C4N=CN=C5N)[C@H](O)[C@@H]3O)[C@@H](O)[C@H]2O)C=CC1
- H(+) (MNXM1; mnx:PROTON), H, charge 1, SMILES [H+]
- 3beta-hydroxy-7-oxo-5beta-cholan-24-oate (MNXM24508; chebi:78603), C24H37O4, charge -1, SMILES C[C@H](CCC(=O)[O-])[C@H]1CC[C@H]2[C@@H]3C(=O)C[C@@H]4C[C@@H](O)CC[C@]4(C)[C@H]3CC[C@]12C
- 3beta,7beta-dihydroxy-5beta-cholan-24-oate (MNXM58387; chebi:78602), C24H39O4, charge -1, SMILES C[C@H](CCC(=O)[O-])[C@H]1CC[C@H]2[C@@H]3[C@@H](O)C[C@@H]4C[C@@H](O)CC[C@]4(C)[C@H]3CC[C@]12C
- NAD(+) (MNXM8; chebi:57540), C21H26N7O14P2, charge -1, SMILES NC(=O)C1=CC=C[N+]([C@@H]2O[C@H](COP(=O)([O-])OP(=O)([O-])OC[C@H]3O[C@@H](N4C=NC5=C4N=CN=C5N)[C@H](O)[C@@H]3O)[C@@H](O)[C@H]2O)=C1

The same reaction in each source database:
- Rhea 42024: 3beta,7beta-dihydroxy-5beta-cholan-24-oate + NAD(+) = 3beta-hydroxy-7-oxo-5beta-cholan-24-oate + NADH + H(+)
